Fatty Acid Biosynthesis in Saccharomyces cerevisiae
Subsystem of Herrgård2008_MetabolicNetwork_Yeast (BioModels MODEL0072364382), a genome-scale metabolic model of Saccharomyces cerevisiae. It holds 77 reactions.

1. acetyl-CoA C-acetyltransferase (73), EC 2.3.1.9
   2 Acetyl-CoA <=> Acetoacetyl-CoA + CoA  (cytoplasm)

2. acetyl-CoA C-acetyltransferase, mitochondrial (74), EC 2.3.1.9
   2 Acetyl-CoA <=> Acetoacetyl-CoA + CoA  (mitochondrion)

3. acetyl-CoA carboxylase, reaction (84), EC 6.4.1.2
   Acetyl-CoA + ATP + Bicarbonate <=> ADP + H+ + Malonyl-CoA + Phosphate  (cytoplasm)

4. fatty acid synthase (n-C10:0) (528), EC 2.3.1.86
   3 H+ + Malonyl-CoA + 2 NADPH + octanoate (n-C8:0) <=> CO2 + CoA + Decanoate (n-C10:0) + H2O + 2 NADP+  (cytoplasm)

5. fatty acid synthase (n-C12:0) (531), EC 2.3.1.86
   Decanoate (n-C10:0) + 3 H+ + Malonyl-CoA + 2 NADPH <=> CO2 + CoA + Dodecanoate (n-C12:0) + H2O + 2 NADP+  (cytoplasm)

6. fatty-acyl-ACP hydrolase (468), EC 2.3.1.86
   Dodecanoyl-ACP (n-C12:0ACP) + H2O <=> acyl carrier protein + Dodecanoate (n-C12:0) + H+  (cytoplasm)

7. Acetyl-CoA ACP transacylase (105), EC 2.3.1.86
   acyl carrier protein + Acetyl-CoA <=> Acetyl-ACP + CoA  (cytoplasm)

8. fatty-acyl-ACP hydrolase (471), EC 2.3.1.86
   H2O + Myristoyl-ACP (n-C14:0ACP) <=> acyl carrier protein + H+ + tetradecanoate (n-C14:0)  (cytoplasm)

9. fatty-acyl-ACP hydrolase (475), EC 2.3.1.86
   H2O + cis-tetradec-7-enoyl-[acyl-carrier protein] (n-C14:1) <=> acyl carrier protein + H+ + tetradecenoate (n-C14:1)  (cytoplasm)

10. fatty-acyl-ACP hydrolase (479), EC 2.3.1.86
   H2O + Palmitoyl-ACP (n-C16:0ACP) <=> acyl carrier protein + H+ + Hexadecanoate (n-C16:0)  (cytoplasm)

11. fatty-acyl-ACP hydrolase (483), EC 2.3.1.86
   H2O + cis-hexadec-9-enoyl-[acyl-carrier protein] (n-C16:1) <=> acyl carrier protein + H+ + Hexadecenoate (n-C16:1)  (cytoplasm)

12. fatty-acyl-ACP hydrolase (487), EC 2.3.1.86
   H2O + Octadecanoyl-ACP (n-C18:0ACP) <=> acyl carrier protein + H+ + octadecanoate (n-C18:0)  (cytoplasm)

13. fatty-acyl-ACP hydrolase (490), EC 2.3.1.86
   H2O + cis-octadec-11-enoyl-[acyl-carrier protein] (n-C18:1) <=> acyl carrier protein + H+ + octadecenoate (n-C18:1)  (cytoplasm)

14. fatty-acyl-ACP hydrolase (493), EC 2.3.1.86
   H2O + Octadecynoyl-ACP (n-C18:2ACP) <=> acyl carrier protein + H+ + octadecadienoate (n-C18:2)  (cytoplasm)

15. Malonyl-CoA-ACP transacylase (854), EC 2.3.1.86
   acyl carrier protein + Malonyl-CoA <=> CoA + Malonyl-[acyl-carrier protein]  (cytoplasm)

16. fatty-acid--CoA ligase (octadecynoate) (511), EC 6.2.1.3
   ATP + CoA + octadecadienoate (n-C18:2) <=> AMP + Octadecynoyl-CoA (n-C18:2CoA) + Diphosphate  (cytoplasm)

17. Oleoyl-CoA desaturase (n-C18:1CoA -> n-C18:2CoA) (392)
   H+ + NADPH + O2 + Octadecenoyl-CoA (n-C18:1CoA) <=> 2 H2O + NADP+ + Octadecynoyl-CoA (n-C18:2CoA)  (cytoplasm)

18. fatty-acid--CoA ligase (octadecynoate) (1461), EC 6.2.1.3
   ATP + CoA + octadecadienoate (n-C18:2) <=> AMP + Octadecynoyl-CoA (n-C18:2CoA) + Diphosphate  (cytoplasm)

19. fatty-acid--CoA ligase (octadecynoate) (1462), EC 6.2.1.3
   ATP + CoA + octadecadienoate (n-C18:2) <=> AMP + Octadecynoyl-CoA (n-C18:2CoA) + Diphosphate  (cytoplasm)

20. fatty-acid--CoA ligase (octadecenoate) (510), EC 6.2.1.3
   ATP + CoA + octadecenoate (n-C18:1) <=> AMP + Octadecenoyl-CoA (n-C18:1CoA) + Diphosphate  (cytoplasm)

21. stearoyl-CoA desaturase (n-C18:0CoA -> n-C18:1CoA) (391), EC 1.14.19.1
   H+ + NADPH + O2 + Stearoyl-CoA (n-C18:0CoA) <=> 2 H2O + NADP+ + Octadecenoyl-CoA (n-C18:1CoA)  (cytoplasm)

22. fatty-acid--CoA ligase (octadecenoate) (1459), EC 6.2.1.3
   ATP + CoA + octadecenoate (n-C18:1) <=> AMP + Octadecenoyl-CoA (n-C18:1CoA) + Diphosphate  (cytoplasm)

23. fatty-acid--CoA ligase (octadecenoate) (1460), EC 6.2.1.3
   ATP + CoA + octadecenoate (n-C18:1) <=> AMP + Octadecenoyl-CoA (n-C18:1CoA) + Diphosphate  (cytoplasm)

24. fatty acid synthase (n-C18:1) (547)
   4 H+ + Hexadecanoate (n-C16:0) + Malonyl-CoA + 3 NADPH + O2 <=> CO2 + CoA + 3 H2O + 3 NADP+ + octadecenoate (n-C18:1)  (cytoplasm)
   Evidence: PMID 10850979

25. fatty-acid--CoA ligase (octadecanoate) (509), EC 6.2.1.3
   ATP + CoA + octadecanoate (n-C18:0) <=> AMP + Diphosphate + Stearoyl-CoA (n-C18:0CoA)  (cytoplasm)

26. fatty-acyl-CoA synthase (n-C18:0CoA) (546), EC 2.3.1.86
   3 H+ + Malonyl-CoA + 2 NADPH + Palmitoyl-CoA (n-C16:0CoA) <=> CO2 + CoA + H2O + 2 NADP+ + Stearoyl-CoA (n-C18:0CoA)  (cytoplasm)

27. fatty-acid--CoA ligase (octadecanoate) (1457), EC 6.2.1.3
   ATP + CoA + octadecanoate (n-C18:0) <=> AMP + Diphosphate + Stearoyl-CoA (n-C18:0CoA)  (cytoplasm)

28. fatty-acid--CoA ligase (octadecanoate) (1458), EC 6.2.1.3
   ATP + CoA + octadecanoate (n-C18:0) <=> AMP + Diphosphate + Stearoyl-CoA (n-C18:0CoA)  (cytoplasm)

29. fatty acid synthase (n-C18:0) (544), EC 2.3.1.86
   3 H+ + Hexadecanoate (n-C16:0) + Malonyl-CoA + 2 NADPH <=> CO2 + CoA + H2O + 2 NADP+ + octadecanoate (n-C18:0)  (cytoplasm)

30. fatty acid synthase (n-C24:0), lumped reaction (550), EC 1.3.1.38
   9 H+ + 3 Malonyl-CoA + 6 NADPH + octadecanoate (n-C18:0) <=> 3 CO2 + 3 CoA + 3 H2O + 6 NADP+ + tetracosanoate (n-C24:0)  (cytoplasm)
   Evidence: PMID 11113186

31. fatty acid synthase (n-C26:0) (551), EC 1.3.1.38
   3 H+ + Malonyl-CoA + 2 NADPH + tetracosanoate (n-C24:0) <=> CO2 + CoA + H2O + hexacosanoate (n-C26:0) + 2 NADP+  (cytoplasm)
   Evidence: PMID 11113186

32. fatty-acid--CoA ligase (hexadecenoate) (507), EC 6.2.1.3
   ATP + CoA + Hexadecenoate (n-C16:1) <=> AMP + Hexadecenoyl-CoA (n-C16:1CoA) + Diphosphate  (cytoplasm)

33. Palmitoyl-CoA desaturase (n-C16:0CoA -> n-C16:1CoA) (390), EC 1.14.19.1
   H+ + NADPH + O2 + Palmitoyl-CoA (n-C16:0CoA) <=> 2 H2O + Hexadecenoyl-CoA (n-C16:1CoA) + NADP+  (cytoplasm)

34. fatty-acid--CoA ligase (hexadecenoate) (1455), EC 6.2.1.3
   ATP + CoA + Hexadecenoate (n-C16:1) <=> AMP + Hexadecenoyl-CoA (n-C16:1CoA) + Diphosphate  (cytoplasm)

35. fatty-acid--CoA ligase (hexadecenoate) (1456), EC 6.2.1.3
   ATP + CoA + Hexadecenoate (n-C16:1) <=> AMP + Hexadecenoyl-CoA (n-C16:1CoA) + Diphosphate  (cytoplasm)

36. fatty acid synthase (n-C16:1) (542)
   4 H+ + Malonyl-CoA + 3 NADPH + O2 + tetradecanoate (n-C14:0) <=> CO2 + CoA + 3 H2O + Hexadecenoate (n-C16:1) + 3 NADP+  (cytoplasm)
   Evidence: PMID 10850979

37. fatty-acid--CoA ligase (hexadecanoate) (505), EC 6.2.1.3
   ATP + CoA + Hexadecanoate (n-C16:0) <=> AMP + Palmitoyl-CoA (n-C16:0CoA) + Diphosphate  (cytoplasm)

38. fatty-acyl-CoA synthase (n-C16:0CoA) (541), EC 2.3.1.86
   3 H+ + Malonyl-CoA + 2 NADPH + Tetradecanoyl-CoA (n-C14:0CoA) <=> CO2 + CoA + H2O + 2 NADP+ + Palmitoyl-CoA (n-C16:0CoA)  (cytoplasm)

39. fatty-acid--CoA ligase (hexadecanoate) (1453), EC 6.2.1.3
   ATP + CoA + Hexadecanoate (n-C16:0) <=> AMP + Palmitoyl-CoA (n-C16:0CoA) + Diphosphate  (cytoplasm)

40. fatty-acid--CoA ligase (hexadecanoate) (1454), EC 6.2.1.3
   ATP + CoA + Hexadecanoate (n-C16:0) <=> AMP + Palmitoyl-CoA (n-C16:0CoA) + Diphosphate  (cytoplasm)

41. fatty acid synthase (n-C16:0) (539), EC 2.3.1.86
   3 H+ + Malonyl-CoA + 2 NADPH + tetradecanoate (n-C14:0) <=> CO2 + CoA + H2O + Hexadecanoate (n-C16:0) + 2 NADP+  (cytoplasm)

42. fatty-acid--CoA ligase (tetradecenoate) (503), EC 6.2.1.3
   ATP + CoA + tetradecenoate (n-C14:1) <=> AMP + Diphosphate + Tetradecenoyl-CoA (n-C14:1CoA)  (cytoplasm)

43. Myristicoyl-CoA desaturase (n-C14:0CoA -> n-C14:1CoA) (389)
   H+ + NADPH + O2 + Tetradecanoyl-CoA (n-C14:0CoA) <=> 2 H2O + NADP+ + Tetradecenoyl-CoA (n-C14:1CoA)  (cytoplasm)

44. fatty-acid--CoA ligase (tetradecenoate) (1451), EC 6.2.1.3
   ATP + CoA + tetradecenoate (n-C14:1) <=> AMP + Diphosphate + Tetradecenoyl-CoA (n-C14:1CoA)  (cytoplasm)

45. fatty-acid--CoA ligase (tetradecenoate) (1452), EC 6.2.1.3
   ATP + CoA + tetradecenoate (n-C14:1) <=> AMP + Diphosphate + Tetradecenoyl-CoA (n-C14:1CoA)  (cytoplasm)

46. fatty acid synthase (n-C14:1) (537)
   Dodecanoate (n-C12:0) + 4 H+ + Malonyl-CoA + 3 NADPH + O2 <=> CO2 + CoA + 3 H2O + 3 NADP+ + tetradecenoate (n-C14:1)  (cytoplasm)
   Evidence: PMID 10850979

47. fatty-acid--CoA ligase (tetradecanoate) (501), EC 6.2.1.3
   ATP + CoA + tetradecanoate (n-C14:0) <=> AMP + Diphosphate + Tetradecanoyl-CoA (n-C14:0CoA)  (cytoplasm)

48. fatty-acyl-CoA synthase (n-C14:0CoA) (536), EC 2.3.1.86
   Dodecanoyl-CoA (n-C12:0CoA) + 3 H+ + Malonyl-CoA + 2 NADPH <=> CO2 + CoA + H2O + 2 NADP+ + Tetradecanoyl-CoA (n-C14:0CoA)  (cytoplasm)

49. fatty-acid--CoA ligase (tetradecanoate) (1449), EC 6.2.1.3
   ATP + CoA + tetradecanoate (n-C14:0) <=> AMP + Diphosphate + Tetradecanoyl-CoA (n-C14:0CoA)  (cytoplasm)

50. fatty-acid--CoA ligase (tetradecanoate) (1450), EC 6.2.1.3
   ATP + CoA + tetradecanoate (n-C14:0) <=> AMP + Diphosphate + Tetradecanoyl-CoA (n-C14:0CoA)  (cytoplasm)

51. fatty acid synthase (n-C14:0) (534), EC 2.3.1.86
   Dodecanoate (n-C12:0) + 3 H+ + Malonyl-CoA + 2 NADPH <=> CO2 + CoA + H2O + 2 NADP+ + tetradecanoate (n-C14:0)  (cytoplasm)

52. fatty acyl-CoA synthase (n-C10:0CoA) (530), EC 2.3.1.86
   3 H+ + Malonyl-CoA + 2 NADPH + Octanoyl-CoA (n-C8:0CoA) <=> CO2 + CoA + Decanoyl-CoA (n-C10:0CoA) + H2O + 2 NADP+  (cytoplasm)

53. fatty-acyl-CoA synthase (n-C12:0CoA) (533), EC 2.3.1.86
   Decanoyl-CoA (n-C10:0CoA) + 3 H+ + Malonyl-CoA + 2 NADPH <=> CO2 + CoA + Dodecanoyl-CoA (n-C12:0CoA) + H2O + 2 NADP+  (cytoplasm)

54. fatty acyl-CoA synthase (n-C8:0CoA), lumped reaction (553), EC 2.3.1.86
   Acetyl-CoA + 9 H+ + 3 Malonyl-CoA + 6 NADPH <=> 3 CO2 + 3 CoA + 3 H2O + 6 NADP+ + Octanoyl-CoA (n-C8:0CoA)  (cytoplasm)

55. fatty acid synthase (n-C8:0), lumped reaction (554), EC 2.3.1.86
   Acetyl-CoA + 8 H+ + 3 Malonyl-CoA + 6 NADPH <=> 3 CO2 + 4 CoA + 2 H2O + 6 NADP+ + octanoate (n-C8:0)  (cytoplasm)

56. Acetyl-Coa carboxylase, mitochondrial (85), EC 6.4.1.2
   Acetyl-CoA + ATP + Bicarbonate <=> ADP + H+ + Malonyl-CoA + Phosphate  (mitochondrion)
   Evidence: PMID 14761959

57. Malonyl-CoA-ACP transacylase, mitochondrial (855), EC 2.3.1.39
   acyl carrier protein + Malonyl-CoA <=> CoA + Malonyl-[acyl-carrier protein]  (mitochondrion)
   Evidence: PMID 15387819

58. fatty-acyl-ACP synthase (n-C10:0ACP), mitochondrial (529), EC 2.3.1.39
   3 H+ + Malonyl-[acyl-carrier protein] + 2 NADPH + Octanoyl-ACP (n-C8:0ACP) <=> acyl carrier protein + CO2 + Decanoyl-ACP (n-C10:0ACP) + H2O + 2 NADP+  (mitochondrion)
   Evidence: PMID 15387819

59. Acetyl-CoA ACP transacylase (106), EC 2.3.1.39
   acyl carrier protein + Acetyl-CoA <=> Acetyl-ACP + CoA  (mitochondrion)
   Evidence: PMID 15387819

60. fatty acyl-ACP synthase (n-C8:0ACP), mitochondrial, lumped reaction (552), EC 2.3.1.39
   Acetyl-ACP + 9 H+ + 3 Malonyl-[acyl-carrier protein] + 6 NADPH <=> 3 acyl carrier protein + 3 CO2 + 3 H2O + 6 NADP+ + Octanoyl-ACP (n-C8:0ACP)  (mitochondrion)
   Evidence: PMID 15387819

61. fatty-acyl-ACP synthase (n-C12:0ACP), mitochondrial (532), EC 2.3.1.39
   Decanoyl-ACP (n-C10:0ACP) + 3 H+ + Malonyl-[acyl-carrier protein] + 2 NADPH <=> acyl carrier protein + CO2 + Dodecanoyl-ACP (n-C12:0ACP) + H2O + 2 NADP+  (mitochondrion)
   Evidence: PMID 15387819

62. fatty-acyl-ACP synthase (n-C14:0ACP), mitochondrial (535), EC 2.3.1.39
   Dodecanoyl-ACP (n-C12:0ACP) + 3 H+ + Malonyl-[acyl-carrier protein] + 2 NADPH <=> acyl carrier protein + CO2 + H2O + Myristoyl-ACP (n-C14:0ACP) + 2 NADP+  (mitochondrion)
   Evidence: PMID 15387819

63. fatty-acyl-ACP synthase (n-C14:1ACP), mitochondrial (538), EC 2.3.1.39
   Dodecanoyl-ACP (n-C12:0ACP) + 4 H+ + Malonyl-[acyl-carrier protein] + 3 NADPH + O2 <=> acyl carrier protein + CO2 + 3 H2O + 3 NADP+ + cis-tetradec-7-enoyl-[acyl-carrier protein] (n-C14:1)  (mitochondrion)
   Evidence: PMID 15387819

64. fatty-acyl-ACP synthase (n-C16:0ACP), mitochondrial (540), EC 2.3.1.39
   3 H+ + Malonyl-[acyl-carrier protein] + Myristoyl-ACP (n-C14:0ACP) + 2 NADPH <=> acyl carrier protein + CO2 + H2O + 2 NADP+ + Palmitoyl-ACP (n-C16:0ACP)  (mitochondrion)
   Evidence: PMID 15387819

65. fatty-acyl-ACP synthase (n-C16:1ACP), mitochondrial (543), EC 2.3.1.39
   4 H+ + Malonyl-[acyl-carrier protein] + Myristoyl-ACP (n-C14:0ACP) + 3 NADPH + O2 <=> acyl carrier protein + CO2 + 3 H2O + cis-hexadec-9-enoyl-[acyl-carrier protein] (n-C16:1) + 3 NADP+  (mitochondrion)
   Evidence: PMID 15387819

66. fatty-acyl-ACP synthase (n-C18:0ACP), mitochondrial (545), EC 2.3.1.39
   3 H+ + Malonyl-[acyl-carrier protein] + 2 NADPH + Palmitoyl-ACP (n-C16:0ACP) <=> acyl carrier protein + CO2 + H2O + 2 NADP+ + Octadecanoyl-ACP (n-C18:0ACP)  (mitochondrion)
   Evidence: PMID 15387819

67. fatty-acyl-ACP synthase (n-C18:1ACP), mitochondrial (548), EC 2.3.1.39
   4 H+ + Malonyl-[acyl-carrier protein] + 3 NADPH + O2 + Palmitoyl-ACP (n-C16:0ACP) <=> acyl carrier protein + CO2 + 3 H2O + 3 NADP+ + cis-octadec-11-enoyl-[acyl-carrier protein] (n-C18:1)  (mitochondrion)
   Evidence: PMID 15387819

68. fatty-acyl-ACP synthase (n-C18:2ACP), mitochondrial (549), EC 2.3.1.39
   5 H+ + Malonyl-[acyl-carrier protein] + 4 NADPH + 2 O2 + Palmitoyl-ACP (n-C16:0ACP) <=> acyl carrier protein + CO2 + 5 H2O + 4 NADP+ + Octadecynoyl-ACP (n-C18:2ACP)  (mitochondrion)
   Evidence: PMID 15387819

69. fatty-acid--CoA ligase (decanoate), peroxisomal (499), EC 6.2.1.3
   ATP + CoA + Decanoate (n-C10:0) <=> AMP + Decanoyl-CoA (n-C10:0CoA) + Diphosphate  (peroxisome)

70. fatty-acid--CoA ligase (dodecanoate), peroxisomal (500), EC 6.2.1.3
   ATP + CoA + Dodecanoate (n-C12:0) <=> AMP + Dodecanoyl-CoA (n-C12:0CoA) + Diphosphate  (peroxisome)

71. fatty-acid--CoA ligase (tetradecanoate), peroxisomal (502), EC 6.2.1.3
   ATP + CoA + tetradecanoate (n-C14:0) <=> AMP + Diphosphate + Tetradecanoyl-CoA (n-C14:0CoA)  (peroxisome)

72. fatty-acid--CoA ligase (tetradecenoate), peroxisomal (504), EC 6.2.1.3
   ATP + CoA + tetradecenoate (n-C14:1) <=> AMP + Diphosphate + Tetradecenoyl-CoA (n-C14:1CoA)  (peroxisome)

73. fatty-acid--CoA ligase (hexadecanoate), peroxisomal (506), EC 6.2.1.3
   ATP + CoA + Hexadecanoate (n-C16:0) <=> AMP + Palmitoyl-CoA (n-C16:0CoA) + Diphosphate  (peroxisome)

74. fatty-acid--CoA ligase (hexadecenoate), peroxisomal (508), EC 6.2.1.3
   ATP + CoA + Hexadecenoate (n-C16:1) <=> AMP + Hexadecenoyl-CoA (n-C16:1CoA) + Diphosphate  (peroxisome)

75. fatty-acid--CoA ligase (n-C24:0), peroxisomal (512)
   ATP + CoA + tetracosanoate (n-C24:0) <=> AMP + Diphosphate + tetracosanoyl-CoA (n-C24:0CoA)  (peroxisome)

76. fatty-acid--CoA ligase (n-C26:0), peroxisomal (513)
   ATP + CoA + hexacosanoate (n-C26:0) <=> AMP + Hexacosanoyl-CoA (n-C26:0CoA) + Diphosphate  (peroxisome)

77. fatty-acid--CoA ligase (octanoate), peroxisomal (514), EC 6.2.1.3
   ATP + CoA + octanoate (n-C8:0) <=> AMP + Octanoyl-CoA (n-C8:0CoA) + Diphosphate  (peroxisome)